Type: synthetic organic

Targets:
1. cell division cycle 7 [CDC7] (inhibitor, inhibition; pIC50 6.5; human; PMID 24793884)
2. cyclin dependent kinase 8 [CDK8] (inhibitor, inhibition; human; PMID 24793884)
3. mitogen-activated protein kinase kinase kinase 19 [MAP3K19] (inhibitor, inhibition; human; PMID 24793884)
4. TAO kinase 3 [TAOK3] (inhibitor, inhibition; human; PMID 24793884)

Ligand: compound 1 [PMID: 24793884]